Cysteinyl Leukotriene Pathway and Cancer
Cysteinyl Leukotriene Pathway and Cancer. Ming-Ju Tsai, et al. Int J Mol Sci. 2022 Jan;23(1):120. PMC8745400, F1

The cysteinyl leukotriene pathway. Leukotriene A4 (LTA4), originated from arachidonic acid, is converted into leukotriene C4 (LTC4) by LTC4 synthase. After transporting into the extracellular milieu, LTC4 is converted to leukotriene D4 (LTD4) and then leukotriene E4 (LTE4). The cysteinyl leukotrienes, including LTC4, LTD4 and LTE4, bind to cysteinyl leukotriene receptors, mainly CysLT1R and CysLT2R, to activate signaling pathways in the target cells.

Possible Homo sapiens genes, matched automatically to the figure's text: PLA2G1B, PLA2G2A, PLA2G6, PLA2G3, PLA2G5, PLA2G7, PLA2G10, PLA2G12A, PLA2G12B, PLA2G2C, PLA2G2D, PLA2G2E, PLA2G2F, PLA2G4A, PLA2G4C, PLA2G4D, ALOX5, ALOX5AP, LTA, CYSLTR2, LTB4R, CYSLTR1
